Organism: Homo sapiens
Source: DIANA-TarBase

Experimentally supported targets (70):
ADNP ARID3A ARRDC3 ASCC3 ATP13A3 ATP1B3 ATXN2L ATXN7L3B BABAM2 CCNT2 CDC27 CDC50A CENPE CHD8 CSE1L CTSB CXorf38 DCHS1 DGCR2 DICER1 DSEL FBLN1 FERMT2 FH FHL2
FN1 FOSL2 GNA11 HK1 HNRNPUL1 INPP5F IRF2BP2 IST1 LAPTM4A LGALS3BP LOXL2 MAGED1 MAP1B MEST MLH1 MMP14 MYC NAV1 NUP160 NUP50 PCGF2 POSTN PSMB5 PTPN13 RASSF8
RNF213 RTL6 SERPINE2 SLC4A7 SOCS5 SOD2 SON SPPL2A STC1 STIP1 SYNCRIP SZT2 TGFBR1 THBS1 TMED4 TNFAIP3 TRIB2 TSPYL1 VCL ZBTB38

microRNA: hsa-miR-34b-5p
